MNXR192485: reaction in the MetaNetX namespace

Reaction: coelenterazine disulfonate dioxetanone (MNXM1112430) + H(+) (MNXM1) + AMP (MNXM728294) = O2 (MNXM735438) + adenylylcoelenterazine disulfonate (MNXM818587) + H2O (WATER)
Mass and charge balanced.
Compounds:
- coelenterazine disulfonate dioxetanone (MNXM1112430; seedM:cpd35752), C26H19N3O11S2, charge -2, SMILES O=C1OOC1(CC1=CC=C(OS(=O)(=O)[O-])C=C1)NC1=NC=C(C2=CC=C(OS(=O)(=O)[O-])C=C2)N=C1CC1=CC=CC=C1
- H(+) (MNXM1; mnx:PROTON), H, charge 1, SMILES [H+]
- AMP (MNXM728294; chebi:456215), C10H12N5O7P, charge -2, SMILES NC1=NC=NC2=C1N=CN2[C@@H]1O[C@H](COP(=O)([O-])[O-])[C@@H](O)[C@H]1O
- O2 (MNXM735438; chebi:15379), O2, charge 0, SMILES O=O
- adenylylcoelenterazine disulfonate (MNXM818587; metacycM:CPD-20237), C36H30N8O15PS2, charge -3, SMILES NC1=NC=NC2=C1N=CN2[C@@H]1O[C@H](COP(=O)([O-])OC2=C(CC3=CC=C(OS(=O)(=O)[O-])C=C3)N=C3C(CC4=CC=CC=C4)=NC(C4=CC=C(OS(=O)(=O)[O-])C=C4)=CN32)[C@@H](O)[C@H]1O
- H2O (WATER; mnx:WATER), H2O, charge 0, SMILES [H]O[H]

The same reaction in each source database:
- ModelSEED rxn44729: H2O + O2 + adenylylcoelenterazine disulfonate = AMP + H+ + coelenterazine disulfonate dioxetanone
